Type: small molecule
Organism: Homo sapiens

Curated causal relations that act on it:
Phenylalanyl-tRNA synthetase (complex: FARSB, FARSA) up-regulates the quantity of [this small molecule] by chemical modification.
  Evidence (PMID 20223217; Homo sapiens): Here we report crystal structure of hcPheRS complexed with phenylalanine at 3.3 Å resolution. An essential feature of hcPheRS is a novel fold formed by the N-terminal part of the α subunit, whose functional role in tRNAPhe binding and complex formation was studied by truncation mutagenesis. Phenylalanine activation and formation of Phe-tRNAPhe catalyzed by modified hcPheRS have been compared with those of the wild-type enzyme. HcPheRS is a heterotetramer built of two αβ heterodimers.

phenylalanine (small molecule) up-regulates the quantity of [this small molecule] as its precursor.
  Evidence (PMID 20223217; Homo sapiens): Here we report crystal structure of hcPheRS complexed with phenylalanine at 3.3 Å resolution. An essential feature of hcPheRS is a novel fold formed by the N-terminal part of the α subunit, whose functional role in tRNAPhe binding and complex formation was studied by truncation mutagenesis. Phenylalanine activation and formation of Phe-tRNAPhe catalyzed by modified hcPheRS have been compared with those of the wild-type enzyme. HcPheRS is a heterotetramer built of two αβ heterodimers.

tRNA(Phe) (small molecule) up-regulates the quantity of [this small molecule] as its precursor.
  Evidence (PMID 20223217; Homo sapiens): Here we report crystal structure of hcPheRS complexed with phenylalanine at 3.3 Å resolution. An essential feature of hcPheRS is a novel fold formed by the N-terminal part of the α subunit, whose functional role in tRNAPhe binding and complex formation was studied by truncation mutagenesis. Phenylalanine activation and formation of Phe-tRNAPhe catalyzed by modified hcPheRS have been compared with those of the wild-type enzyme. HcPheRS is a heterotetramer built of two αβ heterodimers.

EEF1A1 (Elongation factor 1-alpha 1) up-regulates [this small molecule] by relocalization.
  Evidence (PMID 23699257; Homo sapiens): During protein synthesis, eEF1A binds to and delivers aminoacylated tRNAs (aa-tRNAs) to the elongating ribosome (Fig. 1). GTP bound to eEF1A is hydrolyzed upon codon-anticodon match between an aa-tRNA in the A site of the ribosome and mRNA bound to the ribosome.

EEF1A1P5 (Putative elongation factor 1-alpha-like 3) up-regulates [this small molecule] by relocalization.
  Evidence (PMID 23699257; Homo sapiens): During protein synthesis, eEF1A binds to and delivers aminoacylated tRNAs (aa-tRNAs) to the elongating ribosome (Fig. 1). GTP bound to eEF1A is hydrolyzed upon codon-anticodon match between an aa-tRNA in the A site of the ribosome and mRNA bound to the ribosome.

EEF1A2 (Elongation factor 1-alpha 2) up-regulates [this small molecule] by relocalization.
  Evidence (PMID 23699257; Homo sapiens): During protein synthesis, eEF1A binds to and delivers aminoacylated tRNAs (aa-tRNAs) to the elongating ribosome (Fig. 1). GTP bound to eEF1A is hydrolyzed upon codon-anticodon match between an aa-tRNA in the A site of the ribosome and mRNA bound to the ribosome.

Regulated entity: Phe-tRNA(Phe)
Identifier: CHEBI:29153